Reaction: L-Isoleucine_biomass = L-isoleucine
Not balanced or not checked.

The same reaction in each source database:
- ModelSEED: L-Isoleucine = L-Isoleucine_biomass

Names: R_Bc17

Source identifiers: ModelSEED rxn34284
MetaNetX MNXR180616
